Pathway: glycogen biosynthesis
Organism: Agrobacterium tumefaciens

Class: Glycan biosynthesis

Member: Glycogen synthase 1, gene glgA1, UniProt P0A3F3, EC 2.4.1.21
  [(1->4)-alpha-D-glucosyl](n) + ADP-alpha-D-glucose = [(1->4)-alpha-D-glucosyl](n+1) + ADP + H(+) [RHEA:18189]
  Function: Synthesizes alpha-1,4-glucan chains using ADP-glucose.
Member: 1,4-alpha-glucan branching enzyme GlgB, gene glgB, UniProt P52979, EC 2.4.1.18
  Transfers a segment of a (1->4)-alpha-D-glucan chain to a primary hydroxy group in a similar glucan chain.
  Function: Catalyzes the formation of the alpha-1,6-glucosidic linkages in glycogen by scission of a 1,4-alpha-linked oligosaccharide from growing alpha-1,4-glucan chains and the subsequent attachment of the oligosaccharide to the alpha-1,6 position.
Member: Glucose-1-phosphate adenylyltransferase, gene glgC, UniProt P39669, EC 2.7.7.27
  alpha-D-glucose 1-phosphate + ATP + H(+) = ADP-alpha-D-glucose + diphosphate [RHEA:12120]
  Evidence for the pathway: by sequence model
